# Hydrocortisone caproate (JAN)
KEGG drug D09796

## Properties
  Formula: C27H40O6
  Exact mass: 460.2825
  Mol weight: 460.60

## Efficacy
  Anti-inflammatory, Glucocorticoid receptor agonist

## Targets
  NR3C1 (GR)

## Pathways of the targets
  Neuroactive ligand-receptor interaction (hsa04080)

## Metabolism
  Enzyme: CYP3A

## Class
  Anti-inflammatory
  DG01955  Corticosteroid
  DG02068  Glucocorticoid
  Metabolizing enzyme substrate
  DG01633  CYP3A/CYP3A4 substrate

## Classification
  Anatomical Therapeutic Chemical (ATC) classification > A ALIMENTARY TRACT AND METABOLISM > A01 STOMATOLOGICAL PREPARATIONS > A01A STOMATOLOGICAL PREPARATIONS > A01AC Corticosteroids for local oral treatment > A01AC03 Hydrocortisone
  Anatomical Therapeutic Chemical (ATC) classification > A ALIMENTARY TRACT AND METABOLISM > A07 ANTIDIARRHEALS, INTESTINAL ANTIINFLAMMATORY/ANTIINFECTIVE AGENTS > A07E INTESTINAL ANTIINFLAMMATORY AGENTS > A07EA Corticosteroids acting locally > A07EA02 Hydrocortisone
  Anatomical Therapeutic Chemical (ATC) classification > C CARDIOVASCULAR SYSTEM > C05 VASOPROTECTIVES > C05A AGENTS FOR TREATMENT OF HEMORRHOIDS AND ANAL FISSURES FOR TOPICAL USE > C05AA Corticosteroids > C05AA01 Hydrocortisone
  Anatomical Therapeutic Chemical (ATC) classification > D DERMATOLOGICALS > D07 CORTICOSTEROIDS, DERMATOLOGICAL PREPARATIONS > D07A CORTICOSTEROIDS, PLAIN > D07AA Corticosteroids, weak (group I) > D07AA02 Hydrocortisone
  Anatomical Therapeutic Chemical (ATC) classification > D DERMATOLOGICALS > D07 CORTICOSTEROIDS, DERMATOLOGICAL PREPARATIONS > D07X CORTICOSTEROIDS, OTHER COMBINATIONS > D07XA Corticosteroids, weak, other combinations > D07XA01 Hydrocortisone
  Anatomical Therapeutic Chemical (ATC) classification > H SYSTEMIC HORMONAL PREPARATIONS, EXCL. SEX HORMONES AND INSULINS > H02 CORTICOSTEROIDS FOR SYSTEMIC USE > H02A CORTICOSTEROIDS FOR SYSTEMIC USE, PLAIN > H02AB Glucocorticoids > H02AB09 Hydrocortisone
  Anatomical Therapeutic Chemical (ATC) classification > S SENSORY ORGANS > S01 OPHTHALMOLOGICALS > S01B ANTIINFLAMMATORY AGENTS > S01BA Corticosteroids, plain > S01BA02 Hydrocortisone
  Anatomical Therapeutic Chemical (ATC) classification > S SENSORY ORGANS > S01 OPHTHALMOLOGICALS > S01C ANTIINFLAMMATORY AGENTS AND ANTIINFECTIVES IN COMBINATION > S01CB Corticosteroids/antiinfectives/mydriatics in combination > S01CB03 Hydrocortisone
  Anatomical Therapeutic Chemical (ATC) classification > S SENSORY ORGANS > S02 OTOLOGICALS > S02B CORTICOSTEROIDS > S02BA Corticosteroids > S02BA01 Hydrocortisone
  Drug groups > Anti-inflammatory > DG01955  Corticosteroid > DG02068  Glucocorticoid > DG00012  Hydrocortisone
  Drug groups > Metabolizing enzyme substrate > DG01633  CYP3A/CYP3A4 substrate > DG00012  Hydrocortisone
  Target-based classification of drugs > Nuclear receptors > Estrogen like receptors > 3-Ketosteroid receptor > NR3C1 (GR)
  Drug metabolizing enzymes and transporters [br08309.html] > Drug metabolizing enzymes

## Comment
  Same as: C13422
  ATC code: A01AC03 A07EA02 C05AA01 D07AA02 D07XA01 H02AB09 S01BA02 S01CB03 S02BA01
  Chemical structure group: DG00012
  Product (DG00012): D00088<JP/US> D00165<US> D00977<JP> D00978<JP/US> D01619<JP/US> D01886<JP> D02288<US>

## Cross-references
  CAS: 3593-96-2
  PubChem: 124490536
  ChEBI: 31676
  LigandBox: D09796
